Enzyme: CLK2
Organism: Homo sapiens
Modification: phosphorylation
Protein name: Dual specificity protein kinase CLK2

Substrates and sites (the sources may list a subunit or partner of the modifying enzyme):
CLK2: Ser142 [SIGNOR; PMID 20682768]
PAGE4: Ser7 [PhosphoSite]; Ser9 [PhosphoSite]; Thr51 [PhosphoSite]; Thr71 [PhosphoSite]; Ser73 [PhosphoSite]; Ser79 [PhosphoSite]; Thr85 [PhosphoSite]; Thr94 [PhosphoSite]
PTPN1: Ser50 [HPRD, KEA, PhosphoSite, RLIMS-P, SIGNOR, phosphoELM; PMID 11579209, 18691976, 10480872]; Ser242 [HPRD, KEA, PhosphoSite, SIGNOR, dbPTM; PMID 10480872]; Ser243 [HPRD, KEA, PhosphoSite, SIGNOR, dbPTM; PMID 10480872]